IFNA6 (Homo sapiens): relations recorded in Comparative Toxicogenomics Database

IFNA6 is affected by cadmium atom [PMID 35301059]; permethrin [PMID 37047231]; quercitrin [PMID 25193878].